OptFlux repository model iAbaylyiV4: superpathway of pyrimidine ribonucleosides salvage
Organism: Acinetobacter baylyi ADP1
1 reaction and 1 gene.
The model file names no subsystems; reactions are grouped by the subsystem or pathway that their identifiers have in BiGG, VMH, KEGG or MetaCyc, so a group may be only a fragment of its pathway.

- cdp + atp ⇌ ctp + adp in the cytosol. cdp kinase, encoded by ndk [ACIAD0556].